Equation: (S)-5'-oxoaverantin + H(+) = (1'S,5'S)-averufin + H2O
Left side:
- (S)-5'-oxoaverantin [(S)-5'-oxoaverantin(1−)]: CHEBI:77933; formula C20H17O8, charge -1; SMILES CC(=O)CCC[C@H](O)c1c(O)cc2c(c1O)C(=O)c1c(O)cc([O-])cc1C2=O
- H(+) [hydron]: CHEBI:15378; formula H, charge 1; SMILES [H+]
Right side:
- (1'S,5'S)-averufin: CHEBI:71537; formula C20H16O7, charge 0; SMILES C[C@]12CCC[C@H](O1)c1c(cc3c(c1O)C(=O)c1c(O)cc(O)cc1C3=O)O2
- H2O [water]: CHEBI:15377; formula H2O, charge 0; SMILES O
Reaction SMILES (left to right): CC(=O)CCC[C@H](O)C1=C(O)C2=C(C=C1O)C(=O)C1=C(C2=O)C(O)=CC([O-])=C1.[H+]>>[H][C@]12CCC[C@](C)(OC3=CC4=C(C(=O)C5=C(C=C(O)C=C5O)C4=O)C(O)=C31)O2.[H]O[H]
Status: approved, chemically balanced.

Enzymes curated in Swiss-Prot (4 proteins, 4 organisms):
- Aspergillus parasiticus (strain ATCC 56775 / NRRL 5862 / SRRC 143 / SU-1): aflK (Q12062; experimental; PMID:14602595, PMID:15932995, PMID:1731640, PMID:8784203)
- Aspergillus nidulans (strain FGSC A4 / ATCC 38163 / CBS 112.46 / NRRL 194 / M139) (Emericella nidulans): stcN (C8VDT4; by similarity)
- Dothistroma septosporum (Red band needle blight fungus) (Mycosphaerella pini): vbsA (A4UHS8; by similarity)
- Dothistroma septosporum (strain NZE10 / CBS 128990) (Red band needle blight fungus) (Mycosphaerella pini): vbsA (M2Y151; by similarity)

Literature: PMID:14602595, PMID:15932995

Enzyme classification: EC 4.2.1.142, 5'-oxoaverantin cyclase
Cross-references: MetaCyc RXN-9485; KEGG R10475
Rhea entry RHEA:35671.
